MNXR185019: reaction in the MetaNetX namespace

Reaction: PMF [side 1] + diphosphate [side 1] + Saturated-Fatty-Acyl-CoA [side 1] + AMP [side 1] = PMF [side 2] + ATP [side 1] + CoA [side 1] + a 2,3,4-saturated fatty acid [side 2]
Not balanced or not checked. Transport between compartments.
Compounds:
- PMF (MNXM01; mnx:PMF), H, charge 1, SMILES [H+]
- diphosphate (MNXM11; chebi:33019), HO7P2, charge -3, SMILES [H]OP(=O)([O-])OP(=O)([O-])[O-]
- Saturated-Fatty-Acyl-CoA (MNXM728071; seedM:cpd28168), C25H37N7O17P3S*, charge -4, SMILES [*]CCCC(=O)SCCNC(=O)CCNC(=O)[C@H](O)C(C)(C)COP(=O)([O-])OP(=O)([O-])OC[C@H]1O[C@@H](N2C=NC3=C(N)N=CN=C32)[C@H](O)[C@@H]1OP(=O)([O-])[O-]
- AMP (MNXM728294; chebi:456215), C10H12N5O7P, charge -2, SMILES NC1=NC=NC2=C1N=CN2[C@@H]1O[C@H](COP(=O)([O-])[O-])[C@@H](O)[C@H]1O
- ATP (MNXM3; chebi:30616), C10H12N5O13P3, charge -4, SMILES NC1=NC=NC2=C1N=CN2[C@@H]1O[C@H](COP(=O)([O-])OP(=O)([O-])OP(=O)([O-])[O-])[C@@H](O)[C@H]1O
- CoA (MNXM727276; chebi:57287), C21H32N7O16P3S, charge -4, SMILES CC(C)(COP(=O)([O-])OP(=O)([O-])OC[C@H]1O[C@@H](N2C=NC3=C2N=CN=C3N)[C@H](O)[C@@H]1OP(=O)([O-])[O-])[C@@H](O)C(=O)NCCC(=O)NCCS
- a 2,3,4-saturated fatty acid (MNXM89698; chebi:71627), C4H6O2*, charge -1, SMILES [*]CCCC(=O)[O-]

The same reaction in each source database:
- ModelSEED rxn43208: ATP [inside] + CoA [inside] + H+ [outside] + CPD66-39 [outside] = PPi [inside] + AMP [inside] + 2 H+ [inside] + Saturated-Fatty-Acyl-CoA [inside]
